Kinetic measurements of one enzymatic reaction
Homo sapiens: keratan sulfotransferase (EC 2.8.2.21), CHST1 (O43916). Source: Sulfation of sialyl N-acetyllactosamine oligosaccharides and fetuin oligosaccharides by keratan sulfate Gal-6-sulfotransferase (PMID 10642612).
  forward direction; tissue fetal brain; rate law Michaelis-Menten; recombinant; pH 6.4, 37 °C; concentration(3'-Phosphoadenylyl sulfate) 1e-06 M, Km(Gal-beta1->4GlcNAc(6-sulfate)-beta1->3Gal(6-sulfate)-beta1->4GlcNAc 6-sulfate) 0.0104 M, Vmax 1.417e-09 mol s^-1 g^-1

Reaction: 3'-Phosphoadenylyl sulfate + Gal-beta1->4GlcNAc(6-sulfate)-beta1->3Gal(6-sulfate)-beta1->4GlcNAc 6-sulfate <-> Adenosine 3',5'-bisphosphate + 6-Sulfo-Gal-beta1->4GlcNAc(6-sulfo)beta1-3Gal(6-sulfo)beta1-4GlcNAc(6-sulfo) (SABIO-RK)